Equation: (indol-3-yl)acetate + NADH + O2 + H(+) = 2-hydroxy-(1H-indol-3-yl)acetate + NAD(+) + H2O
Participants:
- (indol-3-yl)acetate [indole-3-acetate]: CHEBI:30854; formula C10H8NO2, charge -1; SMILES O=C([O-])Cc1c[nH]c2ccccc12
- NADH [NADH(2−)]: CHEBI:57945; formula C21H27N7O14P2, charge -2; SMILES NC(=O)C1=CN([C@@H]2O[C@H](COP(=O)([O-])OP(=O)([O-])OC[C@H]3O[C@@H](n4cnc5c(N)ncnc54)[C@H](O)[C@@H]3O)[C@@H](O)[C@H]2O)C=CC1
- O2 [dioxygen]: CHEBI:15379; formula O2, charge 0; SMILES O=O
- H(+) [hydron]: CHEBI:15378; formula H, charge 1; SMILES [H+]
- 2-hydroxy-(1H-indol-3-yl)acetate [2-hydroxy-(indol-3-yl)acetate]: CHEBI:136436; formula C10H8NO3, charge -1; SMILES O=C([O-])Cc1c(O)[nH]c2ccccc12
- NAD(+) [NAD(1−)]: CHEBI:57540; formula C21H26N7O14P2, charge -1; SMILES NC(=O)c1ccc[n+]([C@@H]2O[C@H](COP(=O)([O-])OP(=O)([O-])OC[C@H]3O[C@@H](n4cnc5c(N)ncnc54)[C@H](O)[C@@H]3O)[C@@H](O)[C@H]2O)c1
- H2O [water]: CHEBI:15377; formula H2O, charge 0; SMILES O
Reaction SMILES (left to right): O=C([O-])CC1=CN/C2=C\C=C/C=C\12.NC(=O)C1=CN([C@@H]2O[C@H](COP(=O)([O-])OP(=O)([O-])OC[C@H]3O[C@@H](N4C=NC5=C4N=CN=C5N)[C@H](O)[C@@H]3O)[C@@H](O)[C@H]2O)C=CC1.O=O.[H+]>>O=C([O-])CC1=C(O)N/C2=C\C=C/C=C\12.NC(=O)C1=CC=C[N+]([C@@H]2O[C@H](COP(=O)([O-])OP(=O)([O-])OC[C@H]3O[C@@H](N4C=NC5=C4N=CN=C5N)[C@H](O)[C@@H]3O)[C@@H](O)[C@H]2O)=C1.[H]O[H]
Status: approved, chemically balanced.

Enzymes curated in Swiss-Prot (2 proteins, 2 organisms):
- Pseudomonas putida (Arthrobacter siderocapsulatus): iacA (B0FXI0; physiological direction left-to-right; experimental; PMID:23881445)
- Acinetobacter baumannii (strain ATCC 19606 / DSM 30007 / JCM 6841 / CCUG 19606 / CIP 70.34 / NBRC 109757 / NCIMB 12457 / NCTC 12156 / 81): iacA (D0C6T7; physiological direction left-to-right; by similarity)

Literature: PMID:23881445, PMID:15870323

Enzyme classification: EC 1.14.13.235, indole-3-acetate monooxygenase
Cross-references: MetaCyc RXN-14711; KEGG R11730
Rhea entry RHEA:41211.
